Type: protein
Organism: Homo sapiens

Curated causal relations that act on it:
1. SNAI1 (Zinc finger protein SNAI1) represses the expression of [this protein] by transcriptional regulation.
  Evidence (PMID 23589827; Homo sapiens, breast cancer cell): In breast cancer cells, SMAD3 and -4 form a complex with SNAIL1 and repress [this protein] expression, probably through binding to SMAD binding elements that were found adjacent to SNAIL binding E-box sites on the [this protein] promoter
2. PRKACA (cAMP-dependent protein kinase catalytic subunit alpha) acts, with unknown effect, on [this protein] by phosphorylation at Thr192 (PPREKKYtATKVVYS).
  Evidence (PMID 15905176; Homo sapiens): Our results suggest that [this protein] phosphorylation by pka, a kinase frequently activated in ovarian cancer, may provide a mechanism for the disruption of tjs in this cancer.

Regulated entity: CLDN3
Identifier: O15551
Protein name: Claudin-3